MNXR122096: pyranose dehydrogenase (acceptor)

Reaction: a 3,4-didehydropyranoside + a reduced two electron carrier = a pyranoside + Acceptor
Not balanced or not checked.
Compounds:
- a 3,4-didehydropyranoside (MNXM14539; chebi:75930), C6H8O6*, charge -1, SMILES [*]OC1OC(CO)C(O)=C([O-])C1O
- a reduced two electron carrier (MNXM36; metacycM:Donor-H2), H4*, charge 0, SMILES [H][*]([H])([H])[H]
- a pyranoside (MNXM727737; chebi:75504), C6H11O6*, charge 0, SMILES [*]OC1OC(CO)C(O)C(O)C1O
- Acceptor (MNXM8975; keggC:C00028)
EC numbers: 1.1.99.29 (pyranose dehydrogenase (acceptor))

The same reaction in each source database:
- MetaCyc RXN-7966: a pyranoside + an oxidized electron carrier = a 3,4-didehydropyranoside + a reduced two electron carrier
- ModelSEED rxn24536 (pyranose dehydrogenase (acceptor); PDH; RXN-7966.c; pyranose dehydrogenase; pyranose-quinone oxidoreductase; pyranose:acceptor oxidoreductase; quinone-dependent pyranose dehydrogenase): Acceptor + Pyranosides = 34-Didehydropyranosides + Donor-H2
